MONOMER0-4185 (cpd29389) in ModelSEED biochemistry

Formed in:
- MONOMER0-4184 <=> MONOMER0-4185 (rxn28759)
Consumed in:
- MONOMER0-4185 <=> PHOSPHO-EVGS (rxn28760)